Pathway: L-serine biosynthesis
Organism: Listeria monocytogenes serovar 1/2a (strain ATCC BAA-679 / EGD-e)

Class: Amino-acid biosynthesis

Sub-pathway: L-serine from 3-phospho-D-glycerate
Step 2 of 3: Phosphoserine aminotransferase, gene serC (lmo2825), UniProt Q8Y3L0, EC 2.6.1.52
  O-phospho-L-serine + 2-oxoglutarate = 3-phosphooxypyruvate + L-glutamate [RHEA:14329]
  4-(phosphooxy)-L-threonine + 2-oxoglutarate = (R)-3-hydroxy-2-oxo-4-phosphooxybutanoate + L-glutamate [RHEA:16573]
  Cofactors: pyridoxal 5'-phosphate
  Location: Cytoplasm
  Evidence for the pathway: by sequence model
